Pathway: NAD(+) biosynthesis
Organism: Staphylococcus epidermidis (strain ATCC 35984 / DSM 28319 / BCRC 17069 / CCUG 31568 / BM 3577 / RP62A)

Class: Cofactor biosynthesis

Sub-pathway: deamido-NAD(+) from nicotinate D-ribonucleotide
Step 1 of 1: Probable nicotinate-nucleotide adenylyltransferase, gene nadD (SERP1161), UniProt Q5HNV3, EC 2.7.7.18
  nicotinate beta-D-ribonucleotide + ATP + H(+) = deamido-NAD(+) + diphosphate [RHEA:22860]
  Function: Catalyzes the reversible adenylation of nicotinate mononucleotide (NaMN) to nicotinic acid adenine dinucleotide (NaAD).
  Evidence for the pathway: by sequence model

Sub-pathway: NAD(+) from deamido-NAD(+) (ammonia route)
Step 1 of 1: NH(3)-dependent NAD(+) synthetase, gene nadE (SERP1449), UniProt Q5HN23, EC 6.3.1.5
  deamido-NAD(+) + NH4(+) + ATP = AMP + diphosphate + NAD(+) + H(+) [RHEA:21188]
  Evidence for the pathway: by sequence model
